Reaction: S-adenosyl-L-homocysteine + a 5-methylcytosine in DNA = S-adenosyl-L-methionine + DNA
Not balanced or not checked.
Compounds:
- S-adenosyl-L-homocysteine (MNXM1102167; chebi:57856), C14H20N6O5S, charge 0, SMILES NC1=NC=NC2=C1N=CN2[C@@H]1O[C@H](CSCC[C@H]([NH3+])C(=O)[O-])[C@@H](O)[C@H]1O
- a 5-methylcytosine in DNA (MNXM729221; metacycM:5-Methylcytosine-DNA), C10H13N3O10P2*2, charge -2, SMILES [*]OP(=O)([O-])OC[C@H]1O[C@@H](N2C=C(C)C(N)=NC2=O)C[C@@H]1OP(=O)([O-])O[*]
- S-adenosyl-L-methionine (MNXM1363767; chebi:59789), C15H23N6O5S, charge 1, SMILES C[S+](CC[C@H]([NH3+])C(=O)[O-])C[C@H]1O[C@@H](N2C=NC3=C2N=CN=C3N)[C@H](O)[C@@H]1O
- DNA (MNXM634; keggC:C00039), C15H25O13P2*3, charge 0, SMILES [*][C@H]1C[C@H](OP(=O)(O)OC[C@H]2O[C@@H]([*])C[C@@H]2OP(=O)(O)OC[C@H]2O[C@@H]([*])C[C@@H]2O)[C@@H](CO)O1

The same reaction in each source database:
- ModelSEED: S-Adenosyl-L-methionine + DNA = S-Adenosyl-homocysteine + 5-Methylcytosine-DNA

Names: DNA (cytosine-5-)-methyltransferase; DNA-(CYTOSINE-5-)-METHYLTRANSFERASE-RXN.c
EC numbers: 2.1.1.37 (DNA (cytosine-5-)-methyltransferase)
Source identifiers: ModelSEED rxn27832
MetaNetX MNXR178141
